Prinomide
KEGG compound C10958

## Properties
- Formula: C15H13N3O2
- Exact mass: 267.1008
- Mol weight: 267.2826

## Cross-references
- CAS: 77639-66-8
- PubChem: 13141
- ChEBI: 8415
- NIKKAJI: J33.167H
